Curated chemical-gene interactions, Comparative Toxicogenomics Database
Organism: organism not stated

The compound results in decreased susceptibility to protein:
- TNF (PMID 10072259)

Interactions in context:
- the compound inhibits the reaction [3-(2-hydroxy-4-(1,1-dimethylheptyl)phenyl)-4-(3-hydroxypropyl)cyclohexanol results in increased activity of EGR1] (PMID 8526880)

Effects on cell and tissue processes:
- the compound results in increased apoptotic process, in T-Lymphocytes, Cell Line, Tumor (PMID 11377554)

Compound: herbimycin (MeSH C020754)
